N-(5Z,8Z,11Z,14Z)-eicosatetraenoyl-gamma-aminobutanoate + O2 = N-(15S)-hydroperoxy-(5Z,8Z,11Z,13E)-eicosatetraenoyl-gamma-aminobutanoate
Rhea reaction RHEA:50180

Left side:
- N-(5Z,8Z,11Z,14Z)-eicosatetraenoyl-gamma-aminobutanoate [N-arachidonoyl-γ-aminobutyrate]: CHEBI:132072; formula C24H38NO3, charge -1; SMILES CCCCC/C=C\C/C=C\C/C=C\C/C=C\CCCC(=O)NCCCC(=O)[O-]
- O2 [dioxygen]: CHEBI:15379; formula O2, charge 0; SMILES O=O
Right side:
- N-(15S)-hydroperoxy-(5Z,8Z,11Z,13E)-eicosatetraenoyl-gamma-aminobutanoate [N-[(12S)-hydroperoxy-(5Z,8Z,10E,14Z)-icosatetraenoyl]-γ-aminobutyrate]: CHEBI:132078; formula C24H38NO5, charge -1; SMILES CCCCC[C@@H](/C=C/C=C\C/C=C\C/C=C\CCCC(=O)NCCCC(=O)[O-])OO
Reaction SMILES (left to right): CCCCC/C=C\C/C=C\C/C=C\C/C=C\CCCC(=O)NCCCC(=O)[O-].O=O>>CCCCC[C@@H](/C=C/C=C\C/C=C\C/C=C\CCCC(=O)NCCCC(=O)[O-])OO
Status: approved, chemically balanced.

Enzymes curated in Swiss-Prot (12 proteins, 7 organisms):
- Homo sapiens (Human): ALOX15B, Polyunsaturated fatty acid lipoxygenase ALOX15B (O15296; physiological direction left-to-right; experimental; PMID:17493578); ALOX15, Polyunsaturated fatty acid lipoxygenase ALOX15 (P16050; physiological direction left-to-right; by similarity); ALOX12, Polyunsaturated fatty acid lipoxygenase ALOX12 (P18054; physiological direction left-to-right; experimental; PMID:17493578)
- Oryctolagus cuniculus (Rabbit): ALOX15, Polyunsaturated fatty acid lipoxygenase ALOX15 (P12530; physiological direction left-to-right; experimental; PMID:17493578)
- Bos taurus (Bovine): ALOX15, Polyunsaturated fatty acid lipoxygenase ALOX15 (P27479; physiological direction left-to-right; by similarity)
- Mus musculus (Mouse): Alox15, Polyunsaturated fatty acid lipoxygenase ALOX15 (P39654; physiological direction left-to-right; by similarity); Alox12, Polyunsaturated fatty acid lipoxygenase ALOX12 (P39655; physiological direction left-to-right; by similarity)
- Pongo abelii (Sumatran orangutan) (Pongo pygmaeus abelii): ALOX15, Polyunsaturated fatty acid lipoxygenase ALOX15 (Q5RBE8; physiological direction left-to-right; by similarity)
- Rattus norvegicus (Rat): Alox12, Polyunsaturated fatty acid lipoxygenase ALOX12 (F1LQ70; physiological direction left-to-right; by similarity); Alox15, Polyunsaturated fatty acid lipoxygenase ALOX15 (Q02759; physiological direction left-to-right; by similarity); Alox15b, Polyunsaturated fatty acid lipoxygenase ALOX15B (Q8K4F2; physiological direction left-to-right; by similarity)
- Sus scrofa (Pig): ALOX15, Polyunsaturated fatty acid lipoxygenase ALOX15 (P16469; physiological direction left-to-right; by similarity)

Literature: PMID:17493578
